Organism: Escherichia coli K-12 MG1655
EC: 3.1.4.52
General function: cyclic-guanylate-specific phosphodiesterase activity
Specific function: May function as a c-di-GMP phosphodiesterase. Cyclic-di-GMP is a second messenger which controls cell surface-associated traits in bacteria. Overexpression reduces biofilm formation.

Reactions
3',5'-Cyclic diGMP + Water + Cyclic di-3',5'-guanylate <=> Linear dimeric GMP

Gene Ontology
Function: cyclic-guanylate-specific phosphodiesterase activity; integral component of membrane; plasma membrane

Protein: Putative cyclic-di-GMP phosphodiesterase YjcC (yjcC, b4061, UniProt P32701)